C1x-C8x:*-*:C1x+C1x-C8x+C8x; C1x-C8x:*-*:C1x+C1x-C8x+C8x; C1x-C8x:*-*:C1x+C8y-C8x+C8y; C1x-C8x:*-*:C1x+C8y-C8x+C8y
KEGG reaction class RC01698 (atom-type changes at the reaction centre, the different atoms and the matched atoms)

Substrate-product pairs
2-Naphthoic acid / 5,6,7,8-Tetrahydro-2-naphthoic acid

Reactions
2-Naphthoic acid <=> 5,6,7,8-Tetrahydro-2-naphthoic acid (R06898)

Pathways
Naphthalene degradation (rn00626)
Microbial metabolism in diverse environments (rn01120)
